EC 4.1.1.76: arylmalonate decarboxylase (BRENDA) (part 3 of 3)
Reaction: 2-aryl-2-methylmalonate = 2-arylpropanoate + CO2

Protein in Bordetella bronchiseptica KU 1201: KU 1201 [Miyamoto 1992a, Miyamoto 1992b]; Q05115 (KU 1201) [Matoishi 2004, Tamura 2008]
Natural substrates and products in Bordetella bronchiseptica KU 1201: 2-aminophenylmalonate -> ? [Tamura 2008]; 2-aryl-2-methylmalonate -> 2-arylpropionate + CO2 [Tamura 2008]; 2-hydroxymalonate -> ? [Tamura 2008]; 2-phenylmalonate -> 2-phenylacetate + CO2 [Tamura 2008]
Substrates and products in Bordetella bronchiseptica KU 1201: alpha-Methyl-alpha-phenylmalonate -> ? [Miyamoto 1992a]; o-Fluorophenylmalonate -> ? [Miyamoto 1992a]; p-Fluorophenylmalonate -> ? [Miyamoto 1992a]; p-Methoxyphenylmalonate -> ? [Miyamoto 1992a]; p-Methylphenylmalonate -> ? [Miyamoto 1992a]; Phenylmalonate -> Phenylacetate + CO2 [Miyamoto 1992b, Matoishi 2004]

Protein in Chelativorans sp. BNC1: studied in [Okrasa 2008]
Natural substrates and products in Chelativorans sp. BNC1: 2-aryl-2-methylmalonate -> 2-arylpropionate + CO2 [Okrasa 2008]
Substrates and products in Chelativorans sp. BNC1: 2-methyl-2-phenylpropionate -> ? + CO2 [Okrasa 2008]; Phenylmalonate -> Phenylacetate + CO2 [Okrasa 2008]
KM in Chelativorans sp. BNC1: 9.6 mM for Phenylmalonate [Okrasa 2008]; 22.2 mM for 2-methyl-2-phenylmalonate [Okrasa 2008]
kcat in Chelativorans sp. BNC1: 55.8 s-1 for 2-methyl-2-phenylmalonate [Okrasa 2008]; 118 s-1 for Phenylmalonate [Okrasa 2008]
Names used in Chelativorans sp. BNC1: AMDase [Okrasa 2008]; Arylmalonate decarboxylase [Okrasa 2008]

Protein in Alkaliphilus metalliredigens QYMF: studied in [Okrasa 2008]
Natural substrates and products in Alkaliphilus metalliredigens QYMF: 2-aryl-2-methylmalonate -> 2-arylpropionate + CO2 [Okrasa 2008]
Substrates and products in Alkaliphilus metalliredigens QYMF: Phenylmalonate -> Phenylacetate + CO2 [Okrasa 2008]
KM in Alkaliphilus metalliredigens QYMF: 123 mM for Phenylmalonate [Okrasa 2008]
kcat in Alkaliphilus metalliredigens QYMF: 0.26 s-1 for Phenylmalonate [Okrasa 2008]
Names used in Alkaliphilus metalliredigens QYMF: AMDase [Okrasa 2008]; Arylmalonate decarboxylase [Okrasa 2008]

Protein in Pyrococcus horikoshii: PH0985 (O58713) (OT3) [Okrasa 2008]
Natural substrates and products in Pyrococcus horikoshii: 2-aryl-2-methylmalonate -> 2-arylpropionate + CO2 [Okrasa 2008]
Substrates and products in Pyrococcus horikoshii: Phenylmalonate -> Phenylacetate + CO2 [Okrasa 2008]
KM in Pyrococcus horikoshii: 41.7 mM for Phenylmalonate [Okrasa 2008]
kcat in Pyrococcus horikoshii: 0.09 s-1 for Phenylmalonate [Okrasa 2008]
Names used in Pyrococcus horikoshii: AMDase [Okrasa 2008]; Arylmalonate decarboxylase [Okrasa 2008]

Protein in Enterobacter cloacae KU1313: KU1313 [Yatake 2008]
Natural substrates and products in Enterobacter cloacae KU1313: (R)-2-(2-naphthyl)propionate -> ? [Yatake 2008]; (R)-2-(2-thienyl)propionate -> ? [Yatake 2008]; (R)-2-phenylpropionate -> ? [Yatake 2008]; (S)-2-(2-naphtyl)propionate -> ? [Yatake 2008]; (S)-2-(2-thienyl)propionate -> ? [Yatake 2008]

Protein in Achromobacter sp. KU1311: studied in [Miyamoto 2007b]
Substrates and products in Achromobacter sp. KU1311: methyl(phenyl)propanedioate -> (2R)-2-phenylpropanoate + CO2 [Miyamoto 2007b]; methyl(thiophen-2-yl)propanedioate -> (2S)-2-thiophen-2-ylpropanoate + CO2 [Miyamoto 2007b]; not active with (2S)-2-methyl-2-phenylbutanoic acid [Miyamoto 2007b]; Phenylmalonate -> Phenylacetate + CO2 (phenylmalonate is phenylpropanedioate) [Miyamoto 2007b]

Protein in Bordetella bronchiseptica RB50: A0A0H3LJU9 (RB50) [Okrasa 2008]
Natural substrates and products in Bordetella bronchiseptica RB50: 2-aryl-2-methylmalonate -> 2-arylpropionate + CO2 [Okrasa 2008]
Substrates and products in Bordetella bronchiseptica RB50: Phenylmalonate -> Phenylacetate + CO2 [Okrasa 2008]

Protein in Pyrococcus horikoshii OT-3: PH0985 (O58713) (OT3) [Okrasa 2008]
Natural substrates and products in Pyrococcus horikoshii OT-3: 2-aryl-2-methylmalonate -> 2-arylpropionate + CO2 [Okrasa 2008]
Substrates and products in Pyrococcus horikoshii OT-3: Phenylmalonate -> Phenylacetate + CO2 [Okrasa 2008]

References:
[Miyamoto 1992a] Miyamoto, K.; Ohta, H. Purification and properties of a novel acylmalonate decarboxylase from Alcaligenes bronchisepticus KU 1201 (1992), Eur. J. Biochem., 210, 475-481.
[Miyamoto 1992b] Miyamoto, K.; Ohta, H. Cloning and heterologous expression of a novel arylmalonate decarboxylase gene from Alcaligenes bronchisepticus KU 1201 (1992), Appl. Microbiol. Biotechnol., 38, 234-248.
[Matoishi 2004] Matoishi, K.; Ueda, M.; Miyamoto, K.; Ohta, H. Mechanism of asymmetric decarboxylation of alpha-aryl-alpha-methylmalonate catalyzed by arylmalonate decarboxylase originated from Alcaligenes bronchisepticus (2004), J. Mol. Catal. B, 27, 161-168.
[Miyamoto 2007b] Miyamoto, K.; Yatake, Y.; Tamura, K.; Terao, Y.; Ohta, H. Purification and characterization of arylmalonate decarboxylase from Achromobacter sp. KU1311 (2007), J. Biosci. Bioeng., 104, 263-267.
[Yatake 2008] Yatake, Y.; Miyamoto, K.; Ohta, H. Screening, cloning, expression, and purification of an acidic arylmalonate decarboxylase from Enterobacter cloacae KU1313 (2008), Appl. Microbiol. Biotechnol., 78, 793-799.
[Tamura 2008] Tamura, K.; Terao, Y.; Miyamoto, K.; Ohta, H. Asymmetric decarboxylation of alpha -hydroxy- and alpha -amino-alpha -phenylmalonate catalyzed by arylmalonate decarboxylase from Alcaligenes bronchisepticus (2008), Biocatal. Biotransform., 26, 253-257.
[Okrasa 2008] Okrasa, K.; Levy, C.; Hauer, B.; Baudendistel, N.; Leys, D.; Micklefield, J. Structure and mechanism of an unusual malonate decarboxylase and related racemases (2008), Chem. Eur. J., 14, 6609-6613.